Ligand: SHISA4
Organism: Homo sapiens
Protein name: Protein shisa-4

Receptors in cell-cell communication lists:
FCGRT (IgG receptor FcRn large subunit p51): listed by NicheNet v2